ArgR regulon
Mycobacterium avium 104, RegPrecise 3

Biological process: Arginine biosynthesis
Effector: Arginine
Regulator family: ArgR
Regulator locus tag: MAV_3113
Regulog: ArgR - Mycobacteriaceae
Regulator type: Transcription factor
Regulation mode: repressor (activator)
Size: 8 genes in 1 operons
Method: comparative genomics reconstruction; positions are relative to the first gene's start codon

Regulated operons:
- argC-argJ-argB-argD-argF-argR-argG-argH. Site: TTTGCAAAGTACTGCATA at -37 (score 5.5). Genes: argC (MAV_3118): N-acetyl-gamma-glutamyl-phosphate reductase (EC 1.2.1.38); argJ (MAV_3117): Glutamate N-acetyltransferase (EC 2.3.1.35) / N-acetylglutamate synthase (EC 2.3.1.1); argB (MAV_3116): Acetylglutamate kinase (EC 2.7.2.8); argD (MAV_3115): Acetylornithine aminotransferase (EC 2.6.1.11); argF (MAV_3114): Ornithine carbamoyltransferase (EC 2.1.3.3); argR (MAV_3113): Arginine metabolism transcriptional regulator ArgR, ArgR family; argG (MAV_3112): Argininosuccinate synthase (EC 6.3.4.5); argH (MAV_3111): Argininosuccinate lyase (EC 4.3.2.1).
